(R)-pantothenate biosynthesis in Psychrobacter arcticus (strain DSM 17307 / VKM B-2377 / 273-4)

Class: Cofactor biosynthesis

Sub-pathway: (R)-pantoate from 3-methyl-2-oxobutanoate
Step 1 of 2: 3-methyl-2-oxobutanoate hydroxymethyltransferase, gene panB (Psyc_0116), UniProt Q4FVG8, EC 2.1.2.11
  (6R)-5,10-methylene-5,6,7,8-tetrahydrofolate + 3-methyl-2-oxobutanoate + H2O = 2-dehydropantoate + (6S)-5,6,7,8-tetrahydrofolate [RHEA:11824]
  Cofactors: Mg(2+)
  Location: Cytoplasm
  Function: Catalyzes the reversible reaction in which hydroxymethyl group from 5,10-methylenetetrahydrofolate is transferred onto alpha-ketoisovalerate to form ketopantoate.
  Evidence for the pathway: by sequence model

Sub-pathway: beta-alanine from L-aspartate
Step 1 of 1: Aspartate 1-decarboxylase, gene panD (Psyc_0169), UniProt Q4FVB6, EC 4.1.1.11
  L-aspartate + H(+) = beta-alanine + CO2 [RHEA:19497]
  Cofactors: pyruvate
  Location: Cytoplasm
  Evidence for the pathway: by sequence model

Sub-pathway: (R)-pantothenate from (R)-pantoate and beta-alanine
Step 1 of 1: Pantothenate synthetase, gene panC (Psyc_0117), UniProt Q4FVG7, EC 6.3.2.1
  (R)-pantoate + beta-alanine + ATP = (R)-pantothenate + AMP + diphosphate + H(+) [RHEA:10912]
  Location: Cytoplasm
  Function: Catalyzes the condensation of pantoate with beta-alanine in an ATP-dependent reaction via a pantoyl-adenylate intermediate.
  Evidence for the pathway: by sequence model
